BioModels MODEL8938094216: dAlcantara2003_SynapticPlasticity

Publication: PMID 12823459

Publication: Bidirectional synaptic plasticity as a consequence of interdependent Ca2+-controlled phosphorylation and dephosphorylation pathways. | D'Alcantara P, Schiffmann SN, Swillens S | The European journal of neuroscience , 6/ 2003 , Volume 17 , pages: 2521-2528 , PubMed ID: 12823459 | Institut de Recherche Interdisciplinaire, Faculté de Médecine, Université Libre de Bruxelles, CP 602, route de Lennik 808, B-1070 Brussels, Belgium. | Postsynaptic Ca2+ signals of different amplitudes and durations are able to induce either long-lasting potentiation (LPT) or depression (LTD). The bidirectional character of synaptic plasticity may result at least in part from an increased or decreased responsiveness of the glutamatergic alpha-amino-3-hydroxy-5-methylisoxazole-4-propionic acid receptor (AMPA-R) due to the modification of conductance and/or channel number, and controlled by the balance between the activities of phosphorylation and dephosphorylation pathways. AMPA-R depression can be induced by a long-lived Ca2+ signal of moderate amplitude favouring the activation of the dephosphorylation pathway, whereas a shorter but higher Ca2+ signal would induce AMPA-R potentiation resulting from the preferential activation of the phosphorylation pathway. Within the framework of a model involving calcium/calmodulin-dependent protein kinase II (CaMKII), calcineurin (PP2B) and type 1 protein phosphatase (PP1), we aimed at delineating the conditions allowing a biphasic U-shaped relationship between AMPA-R and Ca2+ signal amplitude, and thus bidirectional plasticity. Our theoretical analysis shows that such a property may be observed if the phosphorylation pathway: (i) displays higher cooperativity in its Ca2+-dependence than the dephosphorylation pathway; (ii) displays a basal Ca2+-independent activity; or (iii) is directly inhibited by the dephosphorylation pathway. Because the experimentally observed inactivation of CaMKII by PP1 accounts for this latter characteristic, we aimed at verifying whether a realistic model using reported parameters values can simulate the induction of either LTP or LTD, depending on the time and amplitude characteristics of the Ca2+ signal. Our simulations demonstrate that the experimentally observed bidirectional nature of Ca2+-dependent synaptic plasticity could be the consequence of the PP1-mediated inactivation of CaMKII.

Compartments: spine (size 1)

Species
- S*: symbol Sstar; initial 0; fixed
- K: initial 0.5
- K': symbol Kprime; initial 0
- K*: symbol Kstar; initial 0
- N: initial 1
- N*: symbol Nstar; initial 0
- D: initial 3
- D*: symbol Dstar; initial 0
- R: initial 1
- R': symbol Rprime; initial 0
- R*: symbol Rstar; initial 0
- P*: symbol Pstar; initial 2
- D*P: symbol DstarP; initial 0
- S total: symbol Stotal; initial 30; fixed
- Ca2plus: initial 0.001

Reactions
1. CaMKII binding to CaM: K + S* => K'
   rate = k1 * Sstar * K * compartment_0000001
2. CaMKII autophosphorylation: K' => K*
   rate = k3 * Kprime * compartment_0000001
3. Calcineurin or PP2B activation: N + S* => N*
   rate = n1 * Sstar * N * compartment_0000001
4. DARPP-32 activation: D => D*
   rate = d2PKAstar * D * compartment_0000001
5. AMPAR intermediate activation: R => R'
   rate = r1PKAstar * R * compartment_0000001
6. full AMPAR activation by active CaMKII: R' => R*
   modifier: K' (raises the rate)
   rate = r3 * Rprime * Kprime * compartment_0000001
7. PP1 inactivation: D* + P* => D*P
   rate = p2 * Dstar * Pstar * compartment_0000001
8. CaM unbinding from CaMKII: K' => K + S*
   rate = k2 * Kprime * compartment_0000001
9. CaMKII dephosphorylation: K* => K'
   modifier: P* (raises the rate)
   rate = Kstar * k4 * Pstar * compartment_0000001
10. Calcineurin or PP2B inactivation: N* => S* + N
   rate = Nstar * n2 * compartment_0000001
11. DARPP-32 deactivation: D* => D
   modifier: N* (raises the rate)
   rate = Dstar * Nstar * d1 * compartment_0000001
12. AMPAR complete deactivation by calcineurin: R' => R
   modifier: N* (raises the rate)
   rate = Rprime * r2 * Nstar * compartment_0000001
13. AMPAR complete deactivation by PP1: R' => R
   modifier: P* (raises the rate)
   rate = Rprime * r2 * Pstar * compartment_0000001
14. full AMPAR activation by autophosphorylated CaMKII: R' => R*
   modifier: K* (raises the rate)
   rate = Rprime * r3 * Kstar * compartment_0000001
15. intermediate AMPAR deactivation: R* => R'
   modifier: P* (raises the rate)
   rate = Rstar * r4 * Pstar * compartment_0000001
16. PP1 activation: D*P => D* + P*
   rate = DstarP * p1 * compartment_0000001

Rules and equations
- Ca2plus = {0.1 if time < 60; 0.1 if time > 66.0115; otherwise 1}
- Sstar = (Stotal - (Kprime + Kstar + Nstar)) / (1 + (Kd / Ca2plus)^nH)

Parameters
Kd = 7; nH (Hill coefficient) = 4; k1 = 150; k2 = 2.17; k3 = 0.5; k4 = 0.03; n1 = 1666; n2 = 10; d1 = 2000; d2PKAstar (d2 times PKA*) = 0.002; r1PKAstar (r1 times PKA*) = 0.1; r2 = 1
r3 = 10; r4 = 0.1; p1 = 0.03; p2 = 3e-05